Reaction: NADH + 2-hydroxy-4-isopropenylcyclohexanecarboxylic acid = (6E)-8-oxogeranial + NAD(+) + H2O
Not balanced or not checked.

The same reaction in each source database:
- ModelSEED: H2O + NAD + 8-Oxogeranial = NADH + 6-hydroxy-perillate

Names: aldehyde dehydrogenase [NAD(P)+]; ALDEHYDE-DEHYDROGENASE-NADORNOP+-RXN.c.metaexp.CPD-12444_CPD-9978_NAD_NADH; ALDH; aldehyde:NAD(P)+ oxidoreductase; aldehyde dehydrogenase [NAD(P)(+)]
EC numbers: 1.2.1.5 (aldehyde dehydrogenase [NAD(P)(+)])
Source identifiers: ModelSEED rxn36439
MetaNetX MNXR181756
